MNXR193893: reaction in the MetaNetX namespace

Reaction: (R)-dihydrogenistein + NADP(+) = genistein + H(+) + NADPH
Mass and charge balanced.
Compounds:
- (R)-dihydrogenistein (MNXM1132902; metacycM:CPD-24415), C15H11O5, charge -1, SMILES O=C1C2=C(C=C([O-])C=C2O)OC[C@H]1C1=CC=C(O)C=C1
- NADP(+) (MNXM5; chebi:58349), C21H25N7O17P3, charge -3, SMILES NC(=O)C1=CC=C[N+]([C@@H]2O[C@H](COP(=O)([O-])OP(=O)([O-])OC[C@H]3O[C@@H](N4C=NC5=C4N=CN=C5N)[C@H](OP(=O)([O-])[O-])[C@@H]3O)[C@@H](O)[C@H]2O)=C1
- genistein (MNXM1476; chebi:74224), C15H9O5, charge -1, SMILES O=C1C(C2=CC=C(O)C=C2)=COC2=C1C(O)=CC([O-])=C2
- H(+) (MNXM1; mnx:PROTON), H, charge 1, SMILES [H+]
- NADPH (MNXM738702; chebi:57783), C21H26N7O17P3, charge -4, SMILES NC(=O)C1=CN([C@@H]2O[C@H](COP(=O)([O-])OP(=O)([O-])OC[C@H]3O[C@@H](N4C=NC5=C4N=CN=C5N)[C@H](OP(=O)([O-])[O-])[C@@H]3O)[C@@H](O)[C@H]2O)C=CC1
EC numbers: 1.3.1.M28

The same reaction in each source database:
- MetaCyc RXN-22411: (R)-dihydrogenistein + NADP+ <= genistein + NADPH + H+
